Gatifloxacin
Macaca fascicularis, Comparative Toxicogenomics Database, MeSH D000077734

Effects on cell and tissue processes:
- Gatifloxacin promotes the reaction [[[Sodium Lactate co-treated with Pyruvates] affects ATP biosynthetic process] which results in increased abundance of Adenosine Triphosphate], in Hepatocytes, Cells, Cultured (PMID 32004540)
- Gatifloxacin results in decreased fructose 1,6-bisphosphate 1-phosphatase activity, in Hepatocytes, Cells, Cultured (PMID 32004540)
- Gatifloxacin inhibits the reaction [[Sodium Lactate co-treated with Pyruvates] results in increased gluconeogenesis], in Hepatocytes, Cells, Cultured (PMID 32004540)
